CHPF: pathway-derived functional interactions
Reactome functional interaction network. Organism: Homo sapiens.

CHPF acts on [catalysis] BCAN, BGN, CSPG4, CSPG5, DCN, NCAN, VCAN.